methylatropine
Cavia, Comparative Toxicogenomics Database, MeSH C006649

Interactions in context:
- methylatropine inhibits the reaction [Sarin results in decreased activity of ACHE protein] (PMID 19523969)
- methylatropine inhibits the reaction [Sarin results in decreased activity of BCHE protein] (PMID 19523969)
